Gm30731 PMID:25800779
Organism: Mus musculus
Type: Gene Ontology causal activity model
Gene products: Lncpnky, Ptbp1, Ptbp2

Activities:
1. protein binding, enabled by Lncpnky [PMID 25800779]
   input: Ptbp1 [PMID 25800779]
   occurs in: nucleus [PMID 25800779]
2. RNA binding, enabled by Ptbp1 [PMID 25800779]
   input: Lncpnky [PMID 25800779]
   occurs in: nucleus [PMID 25800779]
3. activity of Lncpnky [PMID 25800779]
   is causally upstream of or within neuronal stem cell division [PMID 25800779]
4. activity of Lncpnky [PMID 25800779]
   is causally upstream of or within, negative effect (-) neurogenesis [PMID 25800779]
5. activity of Lncpnky [PMID 25800779]
   part of: positive regulation of gene expression (input Ptbp2) [PMID 25800779]
6. activity of Ptbp1 [PMID 25800779]
   is causally upstream of or within neurogenesis [PMID 25800779]
7. activity of Ptbp1 [PMID 25800779]
   part of: negative regulation of gene expression (input Ptbp2) [PMID 25800779]
Other statements:
- Lncpnky (active in nucleus) [PMID 25800779]